Organisms with evidence: Allium cepa, Allium cepa aggregatum, Allium sativum
Source: MetaCyc

Steps:
1. glutathione + methylacrylyl-CoA + H2O => 2-(glutathion-S-yl)-2-carboxypropane + coenzyme A + H+ (EC 4.4.1.-)
   no enzyme is linked to this step in the database
2. 2-(glutathion-S-yl)-2-carboxypropane + an oxidized unknown electron carrier + H+ => 2-(glutathion-S-yl)-propene + CO2 + a reduced unknown electron carrier (EC 4.1.1.-)
   no enzyme is linked to this step in the database
3. 2-(glutathion-S-yl)-propene + H2O => γ-L-glutamyl-[(S)-allyl]-L-cysteine + glycine (EC 3.4.16.-)
   no enzyme is linked to this step in the database
4. γ-L-glutamyl-[(S)-allyl]-L-cysteine + H2O => L-glutamate + S-allyl-L-cysteine (EC 3.4.11.7)
   no enzyme is linked to this step in the database
5. S-allyl-L-cysteine + oxygen + NADPH + H+ => alliin + H2O + NADP+ (EC 1.14.13.-)
   enzyme: S-allyl-L-cysteine S-monooxygenase [Allium sativum], encoded by FMO1 (A0A0M4U3V7); located in cytosol
6. alliin => allylsulfenate + 2-aminoprop-2-enoate (EC 4.4.1.4)
   enzyme: alliin lyase [Allium sativum], encoded by ALLASA1 (Q41233); cofactors: pyridoxal 5'-phosphate
   enzyme: alliin lyase [Allium cepa], encoded by ALLASA1 (P31756)
7. 2 allylsulfenate => allicin + H2O (spontaneous)
8. allicin => thioacrolein + allylsulfenate (spontaneous)
9. 2 thioacrolein => 3-vinyl-[4H]-1,2-dithin (spontaneous)
10. 2 thioacrolein => 2-vinyl-[4H]-1,3-dithin
   no enzyme is linked to this step in the database
   follows step 8
11. 2-aminoprop-2-enoate + H2O => pyruvate + ammonium (spontaneous)

Genes (2): FMO1, ALLASA1

This is the pathway alliin metabolism

Identifier: PWY-5706
Synonyms: allium thiosulfinates metabolism; garlic thiosulfinate metabolism
Pathway class: Sulfur-Containing Secondary Compound Biosynthesis
Part of: superpathway of Allium flavor precursors
Expected taxonomic range: Allioideae
Expected taxonomic range: Allioideae
Key reactions: alliin lyase
References: PMID 21905712, 25153873, 15652575, 15234988, 19463015, 16010345, 17174334, 1385120

Summary:
General Background

Plants belonging to the Allioideae family have been valued both for flavor and medicinal purposes throughout the world. The domestic Alliums (such as onion, garlic, chives and leek) contain high concentrations of organic sulfur compounds especially in their bulbs and leaves. These compounds consist mostly of S-alkyl-L-cysteine S-oxides such as alliin, (+)-trans-isoalliin, and methiin, as well as γ-glutamyl peptides (together these compounds make up over 70% of the total sulfur in garlic [Lawson96]).

These compounds, which are found in the cytoplasm, are produced constitutively. The S-alkyl cysteine S-oxides are substrates for the alliinase enzymes ( EC 4.4.1.4, alliin lyase), which convert them to S-alkylsulfenates. However, the enzymes are kept in vacuoles, and are thus sequestered from their substrates [PMID 19463015]. Only when the tissue is injured, the alliinase enzymes are released from the vaculoes and interact with their substrates, producing S-alkylsulfenates. [PMID 16010345]. Once formed, S-alkylsulfenates are very active and tend to condense spontaneously, forming thiosulfinates [PMID 21905712]. Depending on the Allium species, and under differing conditions, the thiosulfinates can decompose to form additional sulfur constituents including diallyl, methyl allyl, and diethyl mono-, di-, tri-, tetra-, penta-, and hexasulfides, vinyldithiins, and (E)- and (Z)-ajoene [PMID 16010345].

In some species, dedicated enzymes commonly known as "lachrymatory-factor synthases" act on the S-alkylsulfenates rapidly, before they condense, producing volatile compounds that cause the eyes of animals to tear (lachrymatory factors) - a further defense mechanism against herbivory.

About This Pathway

In garlic the predominant S-alkyl-L-cysteine S-oxide is alliin, with lower concentrations of (+)-trans-isoalliin and methiin and trace amounts of propiin. Alliin is produced from S-allyl-L-cysteine, presumably by the action of an alliin oxidase [Ohsumi93]. The path of synthesis of S-allyl-L-cysteine is still speculative. An early research paper reported that γ-glutamyl peptides are not the immediate precursors for its synthesis [Edwards97a]. However, later work has suggested two possible routes that may coexist - one from serine and allyl thiol, and the other (which is shown here) from γ glutamyl peptides. Radiolabeled L-valine has been shown to give rise to to radiolabeled methacrylate [Granroth70], and thus L-valine degradation is a potential source for the side group of the S-alk(en)yl-L-cysteine S-oxides [PMID 15234988, 15652575].

In garlic allinase and its substrate are contained within a specific tissue, the bundle sheath cells of the clove [Ellmore94]. They are separated from each other by compartmentalization in the vacuole (alliinase) and cell cytoplasm (alliin) [PMID 17174334]. Once the tissue is injured, allinase is released and rapidly converts alliin to allylsulfenate, which then condenses with a variety of other S-alkylsulfenates, forming allicin and other assorted thiosulfinate compounds spontaneously. Alliin is odorless, and the characteristic pungent odor of garlic is produced only when the tissue is crushed and the thiosulfinates are formed [PMID 1385120].

Allicin is a defense molecule with a broad range of biological activities. It is physiologically active in microbial, plant and mammalian cells, due to its ability to participate in redox-reactions with thiol groups in glutathione and proteins [PMID 25153873]. In a dose-dependent manner allicin can inhibit the proliferation of both bacteria and fungi, and even kill cells, including antibiotic-resistant strains like methicillin-resistant Staphylococcus aureus (MRSA) [PMID 25153873]. Allicin is also a parent compound of a number of other sulfur-containing compounds such as thiosulfinates, allyl sulfides, dithiines and ajoenes.
